Pathway figure: Major G-alpha-signaling pathways
Paper: The Dunce cAMP Phosphodiesterase PDE-4 Negatively Regulates Gαs-Dependent and Gαs-Independent cAMP Pools in the Caenorhabditis elegans Synaptic Signaling Network. Nicole K. Charlie, et al. Genetics. 2006 May;173(1):111-130. PMC1461419, F3
Candidate Caenorhabditis elegans genes, from OCR of the figure and alias matching: goa-1, egl-30, unc-13, ric-8, unc-31, pde-4, acy-1, gsa-1, kin-2, kin-1

Caption: Schematic of the C. elegans synaptic signaling network with emphasis on the Gαspathway. Shown are the three major Gα-signaling pathways of the network with the Gαo and Gαq branches of the network in skeletal form (most components not shown). Solid lines indicate that direct interactions are known or likely, while dashed lines indicate predicted interactions, unknown components, or known components that are not shown. Proteins that promote locomotion and/or neurotransmitter release are shown in green, while proteins that inhibit locomotion and/or neurotransmitter release are shown in red. The model is based on findings from this study (for PDE-4) and the following previous studies.
